RHEA:29347: orotate(in) + 2 H(+)(in) = orotate(out) + 2 H(+)(out)

Participants:
- orotate (inside): CHEBI:30839; formula C5H3N2O4, charge -1; SMILES O=C([O-])c1cc(=O)[nH]c(=O)[nH]1
- 2 x H(+) [hydron] (inside): CHEBI:15378; formula H, charge 1; SMILES [H+]
- orotate (outside): CHEBI:30839; formula C5H3N2O4, charge -1; SMILES O=C([O-])c1cc(=O)[nH]c(=O)[nH]1
- 2 x H(+) [hydron] (outside): CHEBI:15378; formula H, charge 1; SMILES [H+]
Reaction SMILES (left to right): O=C1C=C(C(=O)[O-])NC(=O)N1.[H+].[H+]>>O=C1C=C(C(=O)[O-])NC(=O)N1.[H+].[H+]
Status: approved, transport across a membrane, chemically balanced.
Cross-references: EcoCyc TRANS-RXN-121C; MetaCyc TRANS-RXN-121C

Literature: PMID:28011993
